Reaction: a (2E)-14-methylpentadec-2-enoyl-[acp] + H2O = a (3R)-3-hydroxy-14-methylpentadecanoyl-[acp]
Mass and charge balanced.
Compounds:
- a (2E)-14-methylpentadec-2-enoyl-[acp] (MNXM1133796; metacycM:14-Methyl-Pentadec-2-enoyl-ACPs), C30H53N3O9PS*2, charge -1, SMILES [*]N[C@@H](COP(=O)([O-])OCC(C)(C)[C@@H](O)C(=O)NCCC(=O)NCCSC(=O)/C=C/CCCCCCCCCCC(C)C)C([*])=O
- H2O (WATER; mnx:WATER), H2O, charge 0, SMILES [H]O[H]
- a (3R)-3-hydroxy-14-methylpentadecanoyl-[acp] (MNXM1133870; metacycM:3-Hydroxy-14-Methylpentadecanoyl-ACPs), C30H55N3O10PS*2, charge -1, SMILES [*]N[C@@H](COP(=O)([O-])OCC(C)(C)[C@@H](O)C(=O)NCCC(=O)NCCSC(=O)C[C@H](O)CCCCCCCCCCC(C)C)C([*])=O

The same reaction in each source database:
- MetaCyc: a (3R)-3-hydroxy-14-methylpentadecanoyl-[acp] => a (2E)-14-methylpentadec-2-enoyl-[acp] + H2O

Names: 3-hydroxyacyl-[acyl-carrier-protein] dehydratase
EC numbers: 4.2.1.59 (3-hydroxyacyl-[acyl-carrier-protein] dehydratase)
Source identifiers: MetaCyc RXN-21703
MetaNetX MNXR193348
